Left side:
- docosanoyl-CoA [docosanoyl-CoA(4−)]: CHEBI:65059; formula C43H74N7O17P3S, charge -4; SMILES CCCCCCCCCCCCCCCCCCCCCC(=O)SCCNC(=O)CCNC(=O)[C@H](O)C(C)(C)COP(=O)([O-])OP(=O)([O-])OC[C@H]1O[C@@H](n2cnc3c(N)ncnc32)[C@H](O)[C@@H]1OP(=O)([O-])[O-]
- (4R)-hydroxysphinganine [phytosphingosine(1+)]: CHEBI:64124; formula C18H40NO3, charge 1; SMILES CCCCCCCCCCCCCC[C@@H](O)[C@@H](O)[C@@H]([NH3+])CO
Right side:
- N-docosanoyl-(4R)-hydroxysphinganine [N-docosanoyl-4-hydroxysphinganine]: CHEBI:67024; formula C40H81NO4, charge 0; SMILES CCCCCCCCCCCCCCCCCCCCCC(=O)N[C@@H](CO)[C@H](O)[C@H](O)CCCCCCCCCCCCCC
- CoA [coenzyme A(4−)]: CHEBI:57287; formula C21H32N7O16P3S, charge -4; SMILES CC(C)(COP(=O)([O-])OP(=O)([O-])OC[C@H]1O[C@@H](n2cnc3c(N)ncnc32)[C@H](O)[C@@H]1OP(=O)([O-])[O-])[C@@H](O)C(=O)NCCC(=O)NCCS
- H(+) [hydron]: CHEBI:15378; formula H, charge 1; SMILES [H+]
Reaction SMILES (left to right): CCCCCCCCCCCCCCCCCCCCCC(=O)SCCNC(=O)CCNC(=O)[C@H](O)C(C)(C)COP(=O)([O-])OP(=O)([O-])OC[C@H]1O[C@@H](N2C=NC3=C2N=CN=C3N)[C@H](O)[C@@H]1OP(=O)([O-])[O-].CCCCCCCCCCCCCC[C@@H](O)[C@@H](O)[C@@H]([NH3+])CO>>CCCCCCCCCCCCCCCCCCCCCC(=O)N[C@@H](CO)[C@H](O)[C@H](O)CCCCCCCCCCCCCC.CC(C)(COP(=O)([O-])OP(=O)([O-])OC[C@H]1O[C@@H](N2C=NC3=C2N=CN=C3N)[C@H](O)[C@@H]1OP(=O)([O-])[O-])[C@@H](O)C(=O)NCCC(=O)NCCS.[H+]
Status: approved, chemically balanced.

Enzymes curated in Swiss-Prot (1 proteins, 1 organisms):
- Arabidopsis thaliana (Mouse-ear cress): LOH3, Ceramide synthase 1 LOH3 (Q6NQI8; physiological direction left-to-right; experimental; PMID:21666002, PMID:21883234, PMID:26635357)

Literature: PMID:26635357

These participants make up RHEA:65608: docosanoyl-CoA + (4R)-hydroxysphinganine = N-docosanoyl-(4R)-hydroxysphinganine + CoA + H(+)
Specific form of: (4R)-hydroxysphinganine + a fatty acyl-CoA = an N-acyl-(4R)-4-hydroxysphinganine + CoA + H(+) (RHEA:35651)
